blonanserin
Type: synthetic organic, approved drug

Targets:
1. 5-HT2A receptor [HTR2A] (antagonist; pKi 9.1; human; PMID 15686911)
2. D2 receptor [DRD2] (antagonist; pKi 9.9; human; PMID 15686911)